# protein cordon-bleu
KEGG ortholog K18623
Symbol: COBL

[Functional classification]
- KEGG Orthology (KO) > Brite Hierarchies > Protein families: signaling and cellular processes > Cytoskeleton proteins
- Cytoskeleton proteins > Eukaryotic cytoskeleton proteins > Actin filaments / Microfilaments > Actin-binding proteins > Others

[Genes in model organisms]
- Homo sapiens (human): COBL
- Mus musculus (house mouse): Cobl
- Rattus norvegicus (rat): Cobl
- Danio rerio (zebrafish): cobl

[References]
- Husson C et al. Cordon-Bleu uses WH2 domains as multifunctional dynamizers of actin filament assembly. Mol Cell 43:464-77 (2011) PMID:21816349
